Straboviridae highly immunogenic outer capsid protein
KEGG ortholog K26756
Symbol: hoc

Pathways
- Virion - Bacteriophages T4 and T7 (map03259)

Functional classification
- KEGG Orthology (KO) > Brite Hierarchies > Viral protein families > Viral proteins
- Viral proteins > dsDNA viruses (phages) > Escherichia phage

References
- Miller ES et al. Bacteriophage T4 genome. Microbiol Mol Biol Rev 67:86-156, table of contents (2003) doi:10.1128/mmbr.67.1.86-156.2003
- Sathaliyawala T et al. Functional analysis of the highly antigenic outer capsid protein, Hoc, a virus decoration protein from T4-like bacteriophages. Mol Microbiol 77:444-55 (2010) doi:10.1111/j.1365-2958.2010.07219.x
